MNXR168703: reaction in the MetaNetX namespace

Reaction: N-hexadecanoylethanolamine (MNXM107548) + H(+) (MNXM1) + 1-hexadecanoyl-sn-glycero-3-phosphate (MNXM732965) = N,1-dihexadecanoyl-sn-glycero-3-phosphoethanolamine (MNXM146809) + H2O (WATER)
Mass and charge balanced.

The same reaction in each source database:
- Rhea 45592: N,1-dihexadecanoyl-sn-glycero-3-phosphoethanolamine + H2O = N-hexadecanoylethanolamine + 1-hexadecanoyl-sn-glycero-3-phosphate + H(+)
